Regulated entity: GCG
Type: protein
Organism: Homo sapiens
Identifier: P01275-PRO_0000011258
Protein name: Pro-glucagon

Curated causal relations that act on it:
α-D-glucose (small molecule) up-regulates the quantity of GCG.
  Evidence (PMID 31693916; Homo sapiens, pancreatic beta cell): GIP and GLP-1 were classified as incretin1 hormones since they are secreted in response to glucose ingestion and augment glucose-induced insulin secretion